Polycomb repressive complex 2.1, EZH1-RBBP7-PCL2-PALI1 variant
Organism: Homo sapiens
Complex Portal accession: CPX-2309
Also called: ESC/E(Z) complex; PRC2.1 complex

Histone-lysine N-methyltransferase which trimethylates Lys-10 (H3K9me3) and Lys-28 on histone H3 (H3K27me3) leading to transcriptional silencing of genes critical for development and stem cell differentiation. Also mediates mono and dimethylation of H3K27. PRC2 is preferably targeted to CpG islands in cells. EZH1-containing PRC2 displays a high binding affinity towards nucleosomes and exhibits chromatin compaction activity. MTF2 regulates the transcriptional networks during embryonic stem cell self-renewal and differentiation

Properties: The core of PRC2 is organized into an upper catalytic lobe comprised of EZH1/2, EED, and the C-terminus of SUZ12, and a lower regulatory lobe containing RBBP4/7 and the N-terminus of SUZ12.

Gene Ontology: nucleus (GO:0005634); heterochromatin formation (GO:0031507); ESC/E(Z) complex (GO:0035098); histone methyltransferase activity (H3-K27 specific) (GO:0046976); negative regulation of transcription by RNA polymerase II (GO:0000122)

Components:
EED (Polycomb protein EED, UniProt O75530)
SUZ12 (Polycomb protein SUZ12, UniProt Q15022)
RBBP7 (Histone-binding protein RBBP7, UniProt Q16576)
EZH1 (Histone-lysine N-methyltransferase EZH1, UniProt Q92800)
LCOR (Ligand-dependent corepressor, UniProt Q96JN0)
MTF2 (Metal-response element-binding transcription factor 2, UniProt Q9Y483)

EC: 2.1.1.356
Rhea reactions: RHEA:60292
Evidence: biological system reconstruction evidence based on inference from background scientific knowledge used in manual assertion (ECO:0005547)
References: PMID 35800061, PMID 33514705